Recon3D: Glyoxylate and dicarboxylate metabolism
Organism: Homo sapiens
14 reactions and 29 genes.

- Glyoxylate + H+ + NADPH -> Glycolate + NADP+ in the mitochondria. Glycolate dehydrogenase (NADP), mitochondrial (EC 1.1.1.79), no gene assigned.
- H+ + Hydroxypyruvate -> CO2 + Glycolaldehyde in the mitochondria. Hydroxypyruvate decarboxylase, mitochondria (EC 4.1.1.40), no gene assigned.
- Glycolaldehyde + H2O + NAD+ -> Glycolate + 2 H+ + NADH in the mitochondria. Glycolaldehyde dehydrogenase, mitochondrial (EC 1.2.1.21), encoded by ALDH6A1 or ALDH5A1 or ALDH4A1 or ALDH18A1 or ALDH2 or ALDH5A1 or ALDH1B1 or ALDH4A1.
- 3 H+ + 2 Hydroxypyruvate + NADH -> 2 (S)-Glycerate + NAD+ in the cytosol. Hydroxypyruvate Reductase (NADH), encoded by LDHC or LDHD or LDHB or LDHAL6A or (LDHB and LDHA) or LDHAL6B or LDHA or LDHD or LDHC.
- ATP + D-Xylulose -> ADP + H+ + D-Xylulose 1-phosphate in the cytosol. Ketohexokinase (D-xylulose), encoded by KHK or KHK.
- D-Xylulose 1-phosphate <-> Dihydroxyacetone phosphate + Glycolaldehyde in the cytosol. D-Fructose 1-phosphate D-glyceraldehyde-3-phosphate-lyase (EC 4.1.2.19), encoded by ALDOA or ALDOB or ALDOA or ALDOC or ALDOA.
- Glycolaldehyde + H2O + NAD+ -> Glycolate + 2 H+ + NADH in the cytosol. Glycolaldehyde dehydrogenase (EC 1.2.1.21), encoded by ALDH3A1 or ALDH9A1 or ALDH1A2 or ALDH3A2 or ALDH3B2 or ALDH1A2 or ALDH3B1 or ALDH1A1 or ALDH1A2 or ALDH7A1 or ALDH1A3.
- Glyoxylate + H2O + NAD+ -> 2 H+ + NADH + Oxalate in the cytosol. Glyoxylate oxidase, encoded by LDHA or UEVLD or (LDHB and LDHA) or LDHD or LDHAL6B or LDHB or LDHAL6A or LDHC or LDHD or LDHC.
- Glyoxylate + H+ + NADPH -> Glycolate + NADP+ in the cytosol. Glycolate dehydrogenase (NADP) (EC 1.1.1.79), encoded by GRHPR.
- Glycolate + O2 -> Glyoxylate + Hydrogen peroxide in the peroxisome/glyoxysome. (S)-2-hydroxy-acid oxidase (EC 1.1.3.15), encoded by HAO2 or HAO1 or HAO2.
- Glyoxylate + H2O + O2 -> Hydrogen peroxide + H+ + Oxalate in the peroxisome/glyoxysome. Glyoxylate oxidase, peroxisomal (EC 1.2.3.5), encoded by HAO1 or HAO2 or HAO2.
- H+ + Hydroxypyruvate -> CO2 + Glycolaldehyde in the cytosol. Hydroxypyruvate decarboxylase (EC 4.1.1.40), no gene assigned.
- H+ + Hydroxypyruvate + NADPH -> (R)-Glycerate + NADP+ in the cytosol. Hydroxypyruvate reductase (NADPH) (EC 1.1.1.79, 1.1.1.81), encoded by GRHPR.
- ATP + (R)-Glycerate -> D-Glycerate 2-phosphate + ADP + H+ in the cytosol. Glycerate kinase (EC 2.7.1.31, 2.7.1.165), no gene assigned.

Genes: HAO1, HAO2, LDHC, LDHD, LDHB, LDHAL6A, LDHA, LDHAL6B, KHK, ALDH3A1, ALDH9A1, ALDH1A2, ALDH3A2, ALDH3B2, ALDH3B1, ALDH1A1, ALDH7A1, ALDH1A3, ALDOA, ALDOB, ALDOC, UEVLD, ALDH6A1, ALDH5A1, ALDH4A1, ALDH18A1, ALDH2, ALDH1B1, GRHPR